UTP--xylose-1-phosphate uridylyltransferase
Rhea reaction RHEA:18389

Enzyme classification: EC 2.7.7.11, UTP--xylose-1-phosphate uridylyltransferase
Equation: alpha-D-xylose 1-phosphate + UTP + H(+) = UDP-alpha-D-xylose + diphosphate
Left side:
- alpha-D-xylose 1-phosphate [α-D-xylose 1-phosphate(2−)]: CHEBI:57559; formula C5H9O8P, charge -2; SMILES O=P([O-])([O-])O[C@H]1OC[C@@H](O)[C@H](O)[C@H]1O
- UTP [UTP(4−)]: CHEBI:46398; formula C9H11N2O15P3, charge -4; SMILES O=c1ccn([C@@H]2O[C@H](COP(=O)([O-])OP(=O)([O-])OP(=O)([O-])[O-])[C@@H](O)[C@H]2O)c(=O)[nH]1
- H(+) [hydron]: CHEBI:15378; formula H, charge 1; SMILES [H+]
Right side:
- UDP-alpha-D-xylose [UDP-α-D-xylose(2−)]: CHEBI:57632; formula C14H20N2O16P2, charge -2; SMILES O=c1ccn([C@@H]2O[C@H](COP(=O)([O-])OP(=O)([O-])O[C@H]3OC[C@@H](O)[C@H](O)[C@H]3O)[C@@H](O)[C@H]2O)c(=O)[nH]1
- diphosphate [diphosphate(3−)]: CHEBI:33019; formula HO7P2, charge -3; SMILES O=P([O-])([O-])OP(=O)([O-])O
Reaction SMILES (left to right): O=P([O-])([O-])O[C@H]1OC[C@@H](O)[C@H](O)[C@H]1O.O=C1C=CN([C@@H]2O[C@H](COP(=O)([O-])OP(=O)([O-])OP(=O)([O-])[O-])[C@@H](O)[C@H]2O)C(=O)N1.[H+]>>O=C1C=CN([C@@H]2O[C@H](COP(=O)([O-])OP(=O)([O-])O[C@H]3OC[C@@H](O)[C@H](O)[C@H]3O)[C@@H](O)[C@H]2O)C(=O)N1.O=P([O-])([O-])OP(=O)([O-])O
Status: approved, chemically balanced.
Gene Ontology function: GO:0047338 UTP:xylose-1-phosphate uridylyltransferase activity
Cross-references: MetaCyc 2.7.7.11-RXN; KEGG R01471
Specific form of: a monosaccharide 1-phosphate + UTP + H(+) = a UDP-monosaccharide + diphosphate (RHEA:13205)

Literature: PMID:16578456
